Organism: Homo sapiens

Regulation collected from pathway and interaction resources:
1. STAT6 (Signal transducer and activator of transcription 6) regulates transcription of [this gene product] [PAZAR; PMID 21828071]
2. Binding partners, no direction known: TRIM69 [HuRI, InnateDB, IntAct; PMID 25416956, 31515488]

Intercellular roles and location: intracellular, transmembrane

Target: ATP5MC1
Identifier: P05496
Protein name: ATP synthase F(0) complex subunit C1, mitochondrial